EC 6.4.1.2: acetyl-CoA carboxylase (BRENDA) (part 16 of 18)
Reaction: ATP + acetyl-CoA + HCO3- = ADP + phosphate + malonyl-CoA

Subunits (continued):
- tetramer (4 * 185000, SDS-PAGE); Cyclotella cryptica [Roessler 1990]
- tetramer (4 * 189000, SDS-PAGE); Saccharomyces cerevisiae [Sumper 1981]
- tetramer (4 * 225000, recombinant enzyme, SDS-PAGE); Ustilago maydis [Weatherly 2004]
- tetramer (heterotetrameric plastidic enzyme form, the heterotetramer is composed of the subunits biotin carboxyl carrier protein BCCP of 21 kDa, biotin carboxylase BC of 53 kDa, and alpha and beta subunits of the carboxyltransferase CT of 91 kDa and 67 kDa); Pisum sativum [Sasaki 2004]
- tetramer (heterotetrameric plastidic enzyme form, the heterotetramer is composed of the subunits biotin carboxyl carrier protein BCCP, biotin carboxylase BC, and alpha and beta subunits of the carboxyltransferase CT); Nicotiana tabacum, Arabidopsis thaliana, Brassica napus [Sasaki 2004]
- tetramer (the four subunits are encoded by genes accA, accB, accC, and accD); Escherichia coli [James 2004]
- tetramer (the heterotetramer is composed of the subunits biotin carboxyl carrier protein BCCP of 17 kDa, biotin carboxylase BC of 49 kDa, and alpha and beta subunits of the carboxyltransferase CT of 35 kDa and 33 kDa); Escherichia coli [Sasaki 2004]

Molecular weight:
- linear polymers of MW several million; Oryctolagus cuniculus [Hardie 1981]
- 10000000 Da (gel filtration enzyme exists in two polymeric forms of MW 2000000 and 10000000, interconvertible by phosphorylation and dephosphorylation. The 10000000 MW form predomionantly exists in preparations of freeze-clamped liver); Rattus norvegicus [Thampy 1988]
- 105000 Da (x * 105000 + x * 210000, SDS-PAGE); Petroselinum crispum [Egin-Buhler 1980]
- 110000 Da (x * 110000, ultracentrifugation in presence of 6 M guanidine hydrochloride and 0.1 M 2-mercaptoethanol); Rattus norvegicus [Inoue 1975]
- 12000 Da (x * 12000 + x * 47000 + x * 57000 + x * 72000, SDS-PAGE + 1% mercaptoethanol); Persea americana [Mohan 1980]
- 180000 Da (gel filtration); Glycine max [Plank 2001]
- 185000 Da (4 * 185000, SDS-PAGE); Cyclotella cryptica [Roessler 1990]
- 189000 Da (4 * 189000, SDS-PAGE); Saccharomyces cerevisiae [Sumper 1981]
- 20000 Da (4 * 62000 + 4 * 59000 + 4 * 20000, SDS-PAGE); Acidianus brierleyi [Chuakrut 2003a]
- 200000 Da (x * 200000, SDS-PAGE); Solanum tuberosum [Klaus 2004]
- 200000 Da (x * 200000, recombinant enzyme, SDS-PAGE); Arabidopsis thaliana [Klaus 2004]
- 2000000 Da (gel filtration enzyme exists in two polymeric forms of MW 2000000 and 10000000,interconvertible by phosphorylation and dephosphorylation. The 2000000 MW form predominates in preparations of unfrozen liver and is converted to the 10000000 MW form by dephosphorylation); Rattus norvegicus [Thampy 1988]
- 206000 Da (2 * 206000, SDS-PAGE); Lolium multiflorum [Evenson 1994]
- 21000 Da (x * 21000 + x * 31000 + x * 41000, phenol/acetic acid/urea gel); Hordeum vulgare [Hellyer 1986]
- 210000 Da (x * 105000 + x * 210000, SDS-PAGE); Petroselinum crispum [Egin-Buhler 1980]
- 210000 Da (x * 210000, SDS-PAGE); Pisum sativum [Bettey 1992]
- 219000 Da (SDS-PAGE, cytosolic isoform); Zea mays [Price 2003]
- 219000 Da (x * 219000, acety-CoA carboxylase II, SDS-PAGE); Zea mays [Egli 1993]
- 220000 Da (2 * 220000, SDS-PAGE); Petroselinum crispum, Pisum sativum [Egin-Bühler 1983, Dehaye 1994]
- 220000 Da (2 * 220000, non-mesophyll chloroplast isoform, SDS-PAGE); Zea mays [Herbert 1994]
- 220000 Da (x * 220000, SDS-PAGE); Brassica napus [Hellyer 1986, Slabas 1985]
- 225000 Da (4 * 225000, recombinant enzyme, SDS-PAGE); Ustilago maydis [Weatherly 2004]
- 227000 Da (SDS-PAGE, plastidic isoform); Zea mays [Price 2003]
- 227000 Da (x * 227000, SDS-PAGE acetyl-CoA carboxylase I, SDS-PAGE); Zea mays [Egli 1993]
- 230000 Da (2 * 230000, mesophyll chloroplast isoform, SDS-PAGE); Zea mays [Herbert 1994]
- 230000 Da (2 * 230000, nonidentical, SDS-PAGE. The enzyme exists as a protomer of 480000 MW and as polymeric filaments); Gallus gallus [Mackall 1978]
- 230000 Da (x * 230000, SDS-PAGE); Yarrowia lipolytica, Rattus norvegicus [Mishina 1981, Tanabe 1981]
- 238000 Da (x * 238000, SDS-PAGE); Anser anser [Rainwater 1982]
- 240000 Da; Toxoplasma gondii [Zuther 1999]
- 240000 Da (SDS-PAGE, both isoforms); Festuca rubra [Price 2003]
- 240000 Da (x * 240000, SDS-PAGE); Triticum aestivum [Hellyer 1986]
- 240000 Da (x * 58000 + x * 65000 + x * 240000, SDS-PAGE); Glycine max [Charles 1986a]
- 240000 Da (x * 98000 + x * 240000, SDS-PAGE); Triticum aestivum [Egin-Buhler 1980]
- 242530 Da (x * 242530, calculation from nucleotide sequence); Ustilago maydis [Bailey 1995]
- 250000 Da (SDS-PAGE); Homo sapiens, Hordeum vulgare [Travers 2003, Focke 2003]
- 250000 Da (gel filtration); Rattus norvegicus, Homo sapiens [Cheng 2007]
- 250000 Da (x * 250000, SDS-PAGE); Homo sapiens [Spencer 2011]
- 250000 Da (x * 250000, SDS-PAGE, 2 polymeric forms of MW 2000000 Da, and MW 10000000 Da); Rattus norvegicus [Thampy 1988]
- 250593 Da (x * 250593, calculation from nucleotide sequence); Saccharomyces cerevisiae [Al-Feel 1992]
- 251000 Da (x * 251000, calculation from nucleotide sequence); Arabidopsis sp. [Roesler 1994]
- 252000 Da (x * 252000, SDS-PAGE); Oryctolagus cuniculus [Hardie 1978]
- 252000 Da (x * 252000, linear polymers of MW several million); Oryctolagus cuniculus [Hardie 1981]
- 262000 Da (SDS-PAGE); Rattus norvegicus [Thampy 2000]
- 265000 Da; Homo sapiens [Tong 2006]
- 265000 Da (1 * 265000, isozyme Acc1); Homo sapiens [Barber 2005]
- 265000 Da (1 * 265000, isozyme Acc1, 1 * 280000, isozyme Acc2); Homo sapiens [Tong 2005]
- 265000 Da (predicted mass); Homo sapiens [Brownsey 2006]
- 265000 Da (x * 265000, adipose tissue, SDS-PAGE); Rattus norvegicus [Trumble 1995]
- 265000 Da (x * 265000, and a minor band at 280000 MW, liver, SDS-PAGE); Rattus norvegicus [Trumble 1995]
- 265000 Da (x * 265000, liver, SDS-PAGE); Rattus norvegicus [Thampy 1989]
- 272000 Da (x * 272000, and a minor band at 265000 MW, hindlimb muscle, SDS-PAGE); Rattus norvegicus [Trumble 1995]
- 279380 Da (x * 279380, calculation from nucleotide sequence); Homo sapiens [Abu-Elheiga 1997]
- 280000 Da; Homo sapiens [Tong 2006]
- 280000 Da (1 * 265000, isozyme Acc1, 1 * 280000, isozyme Acc2); Homo sapiens [Tong 2005]
- 280000 Da (1 * 280000, isozyme Acc2); Homo sapiens [Barber 2005]
- 280000 Da (SDS-PAGE); Homo sapiens [Kim 2007]
- 280000 Da (predicted mass); Rattus norvegicus [Brownsey 2006]
- 280000 Da (x * 280000, heart, SDS-PAGE); Rattus norvegicus [Thampy 1989]
- 31000 Da (x * 21000 + x * 31000 + x * 41000, phenol/acetic acid/urea gel); Hordeum vulgare [Hellyer 1986]
- 40000 Da (x * 40000, 9686 enzyme, SDS-PAGE); Glycine max [Charles 1986a]
- 41000 Da (x * 21000 + x * 31000 + x * 41000, phenol/acetic acid/urea gel); Hordeum vulgare [Hellyer 1986]
- 420000 Da (gel filtration, sucrose density gradient sedimentation); Petroselinum crispum [Egin-Bühler 1983]
- 45000 Da (x * 74000, alpha-subunit, + x * 45000, beta-subunit, SDS-PAGE); Rhizobium etli [Dunn 2004]
- 47000 Da (x * 12000 + x * 47000 + x * 57000 + x * 72000, SDS-PAGE + 1% mercaptoethanol); Persea americana [Mohan 1980]
- 480000 Da (enzyme exists as a protomer of 480000 MW and as polymeric filaments); Gallus gallus [Mackall 1978]
- 480000 Da (seed enzyme, gel filtration); Pisum sativum [Dehaye 1994]
- 490000 Da (native and recombinant carboxyltransferase subunit, gel filtration); Pisum sativum [Sasaki 2004]
- 500000 Da (about, cytosolic enzyme form, gel filtration); Pisum sativum [Sasaki 2004]
- 500000 Da (gel filtration); Zea mays [Hellyer 1986, Nikolau 1984]
- 500000 Da (native PAGE); Hordeum vulgare [Focke 2003]
- 521000 Da (gel filtration, diclofop-susceptible biotype); Lolium multiflorum [Evenson 1994]
- 528000 Da (gel filtration, diclofop-resistant biotyp); Lolium multiflorum [Evenson 1994]
- 528000 Da (glycerol density gradient centrifugation); Ricinus communis [Finlayson 1983]
- 540000 Da; Acidianus brierleyi [Chuakrut 2003a]
- 540000 Da (gel filtration); Acidianus brierleyi [Chuakrut 2003b]
- 560000 Da (gel filtration); Metallosphaera sedula [Hugler 2003]
- 57000 Da (x * 12000 + x * 47000 + x * 57000 + x * 72000, SDS-PAGE + 1% mercaptoethanol); Persea americana [Mohan 1980]
- 58000 Da (x * 58000 + x * 65000 + x * 240000, SDS-PAGE); Glycine max [Charles 1986a]
- 58100 Da (carboxyltransferase subunit, calculated from amino acid sequence); Myxococcus xanthus [Kimura 2000]
- 59000 Da (4 * 62000 + 4 * 59000 + 4 * 20000, SDS-PAGE); Acidianus brierleyi [Chuakrut 2003a]
- 600000 Da (greater than 600000 Da, gel filtration, complex from alpha and beta subunit of caroxyltransferase); Glycine max [Reverdatto 1999]
- 610000 Da; Hordeum vulgare [Hellyer 1986]
- 61500 Da (biotin carboxylase subunit, calculated from amino acid sequence); Myxococcus xanthus [Kimura 2000]
- 62000 Da (4 * 62000 + 4 * 59000 + 4 * 20000, SDS-PAGE); Acidianus brierleyi [Chuakrut 2003a]
- 620000 Da (gel filtration); Rhizobium etli [Dunn 2004]
- 65000 Da (biotin carboxylase subunit, SDS-PAGE); Myxococcus xanthus [Kimura 2000]
- 65000 Da (x * 58000 + x * 65000 + x * 240000, SDS-PAGE); Glycine max [Charles 1986a]
- 65000 Da (x * 65000, recombinant BC domain, SDS-PAGE); Ustilago maydis [Weatherly 2004]
- 650000 Da (gel filtration); Persea americana [Mohan 1980]
- 650000-700000 Da (about, plastidic enzyme form, gel filtration); Pisum sativum [Sasaki 2004]
- 66000 Da (recombinant BC domain, gel filtration); Ustilago maydis [Weatherly 2004]
- 700000 Da (gel filtration); Triticum aestivum [Egin-Buhler 1980]
- 72000 Da (x * 12000 + x * 47000 + x * 57000 + x * 72000, SDS-PAGE + 1% mercaptoethanol); Persea americana [Mohan 1980]
- 74000 Da (x * 74000, alpha-subunit, + x * 45000, beta-subunit, SDS-PAGE); Rhizobium etli [Dunn 2004]
- 740000 Da (gel filtration); Cyclotella cryptica [Roessler 1990]
- 800000 Da (greater than 800000 Da, gel filtration, complex from biotin carboxylase and biotin carboxyl carrier protein); Glycine max [Reverdatto 1999]
- 840000 Da (gel filtration); Petroselinum crispum [Egin-Buhler 1980]
- 880000 Da (approximately, recombinant enzyme, gel filtration); Ustilago maydis [Weatherly 2004]
- 98000 Da (x * 98000 + x * 240000, SDS-PAGE); Triticum aestivum [Egin-Buhler 1980]

pH optimum:
- 6.4-6.9; Acidianus brierleyi [Chuakrut 2003b]
- 6.4-6.9 (at 70°C); Acidianus brierleyi [Chuakrut 2003a]
- 7-7.5; Lolium multiflorum [Evenson 1994]
- 7.4 (assay at); Saccharomyces cerevisiae, Rattus norvegicus [Hoja 2004, Freiberg 2004, Rajamohan 2011]
- 7.5; Rattus norvegicus, Persea americana, Metallosphaera sedula [Miller 1975, Mohan 1980, Hugler 2003]
- 7.5 (9686 enzyme); Glycine max [Charles 1986a, Charles 1986b]
- 7.5 (assay at); Homo sapiens, Rattus norvegicus, Acidianus brierleyi [Kaushik 2009, Chen 2009, Chuakrut 2003a]
- 7.5 (non-mesophyll chloroplast isoform); Zea mays [Herbert 1994]
- 7.5-8.5; Anser anser [Rainwater 1982]
- 7.6 (assay at); Streptomyces coelicolor [Diacovich 2004]
- 7.65; Rattus norvegicus [Inoue 1975]
- 7.9-8.1; Yarrowia lipolytica [Mishina 1981]
- 8; Ricinus communis, Petroselinum crispum, Euglena gracilis [Finlayson 1983, Egin-Bühler 1983, Watanabe 1988]
- 8 (assay at); Homo sapiens, Pyricularia grisea, Ustilago maydis, Phytophthora infestans, Rhizobium etli, Staphylococcus aureus, Bacillus subtilis, Escherichia coli [Baez-Saldana 2004, Weatherly 2004, Dunn 2004, Freiberg 2004]
- 8-8.5; Pisum sativum [Bettey 1992]
- 8-8.5 (mesophyll chloroplast isoform); Zea mays [Herbert 1994]
- 8.1; Pisum sativum [Kozaki 1999]
- 8.2; Cyclotella cryptica [Roessler 1990]
- 8.2 (Wayne enzyme); Glycine max [Charles 1986a, Charles 1986b]
- 8.2 (assay at); Solanum tuberosum, Arabidopsis thaliana [Klaus 2004]
- 8.3 (assay at); Setaria viridis, Eleusine indica [Shukla 2004]
- 8.4; Zea mays [Nikolau 1984]
- 8.5; Brassica napus [Hellyer 1986]

pH range:
- 6-8; Metallosphaera sedula [Hugler 2003]
- 7-9; Pisum sativum [Kozaki 1999]
- 7.4-8 (about 90% of maximal activity at pH 7.4 and 8.0); Rattus norvegicus [Inoue 1975]
- 7.4-9.8 (50% of maximal activity at pH 7.4 and 9.8); Zea mays [Nikolau 1984]

Temperature optimum:
- 20 °C (assay at); Saccharomyces cerevisiae [Rajamohan 2011]
- 30 °C; Euglena gracilis [Watanabe 1988]
- 30 °C (assay at); Pyricularia grisea, Ustilago maydis, Phytophthora infestans, Solanum tuberosum, Arabidopsis thaliana, Saccharomyces cerevisiae [Weatherly 2004, Klaus 2004, Galdieri 2012]
- 32 °C (assay at); Setaria viridis, Eleusine indica [Shukla 2004]
- 35-40 °C; Glycine max [Charles 1986a]
- 37 °C; Persea americana [Mohan 1980]
- 37 °C (assay at); Rattus norvegicus [Chen 2009]
- 45 °C; Petroselinum crispum [Egin-Bühler 1983]
- 60-70 °C; Acidianus brierleyi [Chuakrut 2003b]
- 65 °C; Acidianus brierleyi [Chuakrut 2003a]
- 70 °C (assay at); Acidianus brierleyi [Chuakrut 2003a]
- 75 °C; Metallosphaera sedula [Hugler 2003]

Temperature range:
- 25-45 °C (25°C: about 35% of maximal activity, 45°C: maximal activity); Petroselinum crispum [Egin-Bühler 1983]
- 40-85 °C; Metallosphaera sedula [Hugler 2003]
- 50-75 °C (50°C: about 60% of maximal activity, 75°C: about 60% of maximal activity); Acidianus brierleyi [Chuakrut 2003a]

pH stability:
- 5.5 (4°C, 96% loss of activiyt after 48 h); Cyclotella cryptica [Roessler 1990]
- 6.5 (maximal stability. 4°C, 3% loss of activity after 48 h); Cyclotella cryptica [Roessler 1990]
- 7.5 (4°C, 85% loss of activity after 48 h); Cyclotella cryptica [Roessler 1990]
- 8 (rapid inactivation above. Dissociation of the tetrameric native enzyme in a mixture of monomers, dimers and trimers); Saccharomyces cerevisiae [Sumper 1981]

Thermal stability:
- 24-28 °C (transition point); Ricinus communis [Finlayson 1983]
- 40 °C (5 min, about 25% loss of activity); Euglena gracilis [Watanabe 1988]
- 50 °C (2 h, 40% loss of activity); Acidianus brierleyi [Chuakrut 2003a]
- 50 °C (5 min, up to 55% loss of activity); Euglena gracilis [Watanabe 1988]
- 50-90 °C (the activity of the enzyme gradually decreases at 50°C, with a residual activity of around 60% after 2 h of incubation. At 60°C, the residual activity of the enzyme is 50% after incubation for 35 to 40 min, whereas the residual activities at 70 and 80°C are less than 15%. The enzyme completely loses its activity within 10 min when it is incubated at 90°C or above); Acidianus brierleyi [Chuakrut 2003b]
- 60 °C (30 min, 50% loss of activity); Acidianus brierleyi [Chuakrut 2003a]
- 70 °C (30 min, 90% loss of activity); Acidianus brierleyi [Chuakrut 2003a]
- 80 °C (30 min, 95% loss of activity); Acidianus brierleyi [Chuakrut 2003a]
- 90 °C (10 min, complete loss of activity); Acidianus brierleyi [Chuakrut 2003a]

Stability:
- 20% glycerol as well as PMSF prevent rapid loss of activity; Brassica napus [Hellyer 1986]
- bovine serum albumin, HCO3-, citrate, and glycerol required for stabilization; Persea americana [Mohan 1980]
- citrate, slightly stabilizes; Cyclotella cryptica [Roessler 1990]
- DTT, glycerol, Triton X-100, and high concentrations of the enzyme are required for stability; Glycine max [Charles 1986a]
- extremely labile without stabilizer, e.g. glycerol; Yarrowia lipolytica [Mishina 1981]
- high concentrations of enzyme are required for stability as well as the presence of DTT, glycerol, HCO3-, Triton X-100, and polyvinylpyrrolidone; Ricinus communis [Finlayson 1983]
- labile during purification; Glycine max [Plank 2001]
- loss of activity after several freeze/thaw-cycles; Rattus norvegicus [Inoue 1975]
- low ionic strength and alkaline pH favor the rapid inactivation of the enzyme; Saccharomyces cerevisiae [Sumper 1981]
- NaCl or KCl required for stability; Cyclotella cryptica [Roessler 1990]
- requires bovine serum albumin, HCO3-, citrate, and glycerol for stabilization; Spinacia oleracea [Mohan 1980]
- sulfhydryl reducing agent, e.g. DTT required for stability; Cyclotella cryptica [Roessler 1990]

Storage:
- -20°C, 0.1 M potassium phosphate, 0.5 mM EDTA, pH 7.3, 1 mM DTT, 10 mM trisodium citrate, 15 mM NaHCO3, 0.1% bovine serum albumin, 15% v/v glycerol, stable for 2 months; Persea americana [Mohan 1980]
- -20°C, 0.3 M potassium phosphate, 50% glycerol, pH 6.5, stable for at least 1 year; Saccharomyces cerevisiae [Sumper 1981]
- -20°C, 100 mM sodium phosphate, 25 mM sodium citrate, pH 7.0, 35% ethanediol, stable for at least 1 month; Oryctolagus cuniculus [Hardie 1981]
- -30°C or -70°C, 20% glycerol or ethylene glycol, 100 mM KCl, 7 or 14 mM 2-mercaptoethanol, stable for at least several weeks; Triticum aestivum, Petroselinum crispum [Egin-Buhler 1980]
- -70°C, 20% glycerol, stable for at least 6 months; Yarrowia lipolytica [Mishina 1981]
- -70°C, stable for up to 8 months; Rattus norvegicus [Trumble 1995]
- -80°C, in 20 mM Tris-HCl (pH 7.5) containing 0.3M NaCl, 10% glycerol, and 5 mM DTT, 4 days, rapid loss of activity; Homo sapiens [Kim 2007]
- 0°C, 20% glycerol, 24 h, stable; Yarrowia lipolytica [Mishina 1981]
- 20°C, 100 mM sodium phosphate, 25 mM sodium citrate, pH 7.0, stable for several days; Oryctolagus cuniculus [Hardie 1981]
- 20°C, 50 mM imidazole HCl, 0.1 mM EDTA, 0.02% sodium azide, 20% glycerol, 25 mM citrate, pH 7.5, stable for up to 1 week; Rattus norvegicus [Ahmad 1981]
- 5°C, under N2, 20 mM sodium citrate, 10 mM potassium phosphate buffer, pH 7.5, 1 mM EDTA, 1 mM DTT, protein concentration greater than 2 mg/ml, stable for 1 week; Rattus norvegicus [Inoue 1975]
- in liquid N2, stable for several months; Lolium multiflorum [Evenson 1994]

Organic solvents:
- Glycerol (20 and 30% glycerol can stabilize the enzyme for a period up to 4 weeks); Homo sapiens [Kim 2007]
- guanidine (inclusion bodies soluble in 6 M urea); Glycine max [Reverdatto 1999]
- urea (inclusion bodies soluble in 6 M urea); Glycine max [Reverdatto 1999]

Crystal structure:
- carboxyl transferase domain; Saccharomyces cerevisiae [Zhang 2003]
- crystal structure of Escherichia coli biotinylated biotin carboxyl carrier protein (BCCP) complexed with biotin carboxylase (BC) to a resolution of 2.49 A. The protein-protein complex shows a unique quaternary structure and two distinct interfaces for each biotinylated biotin carboxyl carrier protein monomer; Escherichia coli [Broussard 2013]
- crystal structure of humanized mutant of yeast CT (yCT-H9) in complex with a human ACC2-selective small molecule inhibitor is determined; Saccharomyces cerevisiae [Rajamohan 2011]
- crystallization of the carboxyltranferase domain CT in complex with CoA, inhibitor CP-640186, or herbicides haloxyfop or diclofop; Saccharomyces cerevisiae [Tong 2005]
- enzyme CT domain in complex with inhibitor tepraloxydim, hanging drop vapour diffusion method, at 4°C, 10 mg/ml protein in solution containing 0.1 M sodium citrate, pH 7.5, 8% w/v PEG 8000, 10% v/v glycerol, 5 mM tepraloxydim, and 5% v/v dimethyl sulfoxide, is mixed with reservoir solution containing 0.1 M sodium citrate, pH 5.5,8% w/v PEG 8000, and 10% v/v glycerol, X-ray diffraction structure determination and analysis at 2.3 A resolution; Saccharomyces cerevisiae [Xiang 2009]
- purified recombinant carboxyltransferase domain comprising residues 1476-2233 in complex with CP-640186, hanging drop vapour diffusion method, crystallization of the free enzyme in a 10 mg/ml solution using a reservoir solution containing 0.1 M sodium citrate, pH 5.5, 0.2 M NaCl, 8% w/v PEG 8000, and 10% v/v glycerol, soaking of the crystals in 1 mM inhibitor CP-640186, X-ray diffraction structure determination and analyis at 2.8 A resolution; Saccharomyces cerevisiae [Zhang 2004b]
- purified selenomethionyl biotin carboxylase domain free and with bound inhibitor soraphen A, sitting drop vapour diffusion method for crystallization of free enzyme: 4°C, the reservoir solution contains 0.1 M Bis-Tris propane, pH 6.0, 23% w/v PEG 3350, 0.2 M NaCl, 0.4 M MgCl2, and 5% glycerol, 12-18 days, followed by microseeding, which is essential, sitting drop vapour diffusion method for crystallization of inhibitor-bound enzyme: 50 mg/ml protein are incubated with 0.88 mM soraphen A at 4°C for 1 h prior to crystallization, the reservoir solution for crystallization at 22°C contains 0.1 M Bis-Tris, pH 5.8, 26% w/v PEG 3350, 0.1 M NaCl, 0.2 M MgCl2, 8% glycerol, and 2 mM DTT, as for the free enzyme microseeding is essential, X-ray diffraction structure determination and analysis at 1.8-2.9 A resolution, selenomethionyl multiwavelength anomalous diffraction method; Saccharomyces cerevisiae [Shen 2004]
- purified wild-type enzyme and mutant enzymes, free or in complex with inhibitors haloxyfop or diclofop, 10 mg/ml protein with reservoir solution containing 0.1 M sodium citrate, pH 5.5, 0.2 M NaCl, 8% w/v PEG 8000, and 10% v/v glycerol, complexing by soaking of crystals in 5 mM inhibitor solution, cryoprotection by 25% v/v ethylene glycol, X-ray diffraction structure determination and analysis at 2.5-2.8 A resolution; Saccharomyces cerevisiae [Zhang 2004a]
- structure of the full-length, 500 kD holoenzyme dimer. The central region contains five domains and is important for positioning the biotin carboxylase and carboxyltransferase domains for catalysis. The structure reveals a dimer of the biotin carboxylase domain; Saccharomyces cerevisiae [Wei 2015]
- structure of the non-catalytic central domain, to 3.0 A resolution. Structure shows a four-domain organization. A regulatory loop, which is phosphorylated at the key functional phosphorylation site, wedges into a crevice between two domains of the central domain. Large-scale conformational changes are required for substrate turnover. comparison with structure of human enzyme; Saccharomyces cerevisiae [Hunkeler 2016]

References:
[Thampy 1988] Thampy, K.G.; Wakil, S.J. Regulation of acetyl-coenzyme A carboxylase. I. Purification and properties of two forms of acetyl-coenzyme A carboxylase from rat liver (1988), J. Biol. Chem., 263, 6447-6453.
[Hellyer 1986] Hellyer, A.; Bambridge, H.E.; Slabas, A.R. Plant acetyl-CoA carboxylase (1986), Biochem. Soc. Trans., 14, 565-568.
[Charles 1986a] Charles, D.J.; Cherry, J.H. Purification and characterization of acetyl-CoA carboxylase from developing soybean seeds (1986), Phytochemistry, 25, 1067-1071.
[Charles 1986b] Charles, D.J.; Hasegawa, P.M.; Cherry, J.H. Characterization of acetyl-CoA carboxylase in the seed of two soybean genotypes (1986), Phytochemistry, 25, 55-59.
[Slabas 1985] Slabas, A.R.; Hellyer, A. Rapid purification of a high molecular weight subunit polypeptide form of rape seed acetyl CoA carboxylase (1985), Plant Sci., 39, 177-182.
[Nikolau 1984] Nikolau, B.J.; Hawke, J.C. Purification and characterization of maize leaf acetyl-coenzyme A carboxylase (1984), Arch. Biochem. Biophys., 228, 86-96.
[Finlayson 1983] Finlayson, S.A.; Dennis, D.T. Acetyl-coenzyme A carboxylase from the developing endosperm of Ricinus communis. I. Isolation and characterization (1983), Arch. Biochem. Biophys., 225, 576-585.
[Egin-Bühler 1983] Egin-Bühler, B.; Ebel, J. Improved purification and further characterization of acetyl-CoA carboxylase from cultured cells of parsley (Petroselinum hortense) (1983), Eur. J. Biochem., 133, 335-339.
[Rainwater 1982] Rainwater, D.L.; Kolattukudy, P.E. Purification and characterization of acyl-CoA carboxylase from the goose uropygial gland which produces multimethyl-branched acids and evidence for its identity with avian acetyl-CoA carboxylase (1982), Arch. Biochem. Biophys., 213, 372-383.
[Mishina 1981] Mishina, M.; Kamiryo, T.; Numa, S. Acetyl-CoA carboxylase from Candida lipolytica. EC 6.4.1.2 Acetyl-CoA:carbon-dioxide ligase (ADP-forming) (1981), Methods Enzymol., 71, 37-44.
[Sumper 1981] Sumper, M. Acetyl-CoA carboxylase from yeast (1981), Methods Enzymol., 71, 34-37.
[Hardie 1981] Hardie, D.G.; Guy, P.S.; Cohen, P. Acetyl-CoA carboxylase and fatty acid synthase from lactating rabbit and rat mammary gland (1981), Methods Enzymol., 71, 26-33.
[Ahmad 1981] Ahmad, F.; Ahmad, P.M. Acetyl-CoA carboxylase from rat mammary gland (including an additional step yielding fatty acid synthase) (1981), Methods Enzymol., 71, 16-26.
[Tanabe 1981] Tanabe, T.; Nakanishi, S.; Hashimoto, T.; Ogiwara, H.; Nikawa, J.I.; Numa, S. Acetyl-CoA carboxylase from rat liver. EC 6.4.1.2 Acetyl-CoA:carbon-dioxide ligase (ADP-forming) (1981), Methods Enzymol., 71, 5-16.
[Egin-Buhler 1980] Egin-Buhler, B.; Loyal, R.; Ebel, J. Comparison of acetyl-CoA carboxylases from parsley cell cultures and wheat germ (1980), Arch. Biochem. Biophys., 203, 90-100.
[Hardie 1978] Hardie, D.G.; Cohen, P. Purification and physicochemical properties of fatty acid synthetase and acetyl-CoA carboxylase from lactating rabbit mammary gland (1978), Eur. J. Biochem., 92, 25-34.
[Mackall 1978] Mackall, J.C.; Lane, M.D.; Leonard, K.R.; Pendergast, M.; Kleinschmidt, A.K. Subunit size and paracrystal structure of avian liver acetyl-CoA carboxylase (1978), J. Mol. Biol., 123, 595-606.
[Miller 1975] Miller, A.L.; Levy, H.R. Acetyl-CoA carboxylase from rat mammary gland (1975), Methods Enzymol., 35B, 11-17.
[Inoue 1975] Inoue, H.; Lowenstein, J.M. Acetyl coenzyme A carboxylase from rat liver (1975), Methods Enzymol., 35B, 3-11.
[Mohan 1980] Mohan, S.B.; Kekwick, R.G.O. Acetyl-coenzyme A carboxylase from avocado (Persea americana) plastids and spinach (Spinacia oleracea) chloroplasts (1980), Biochem. J., 187, 667-676.
[Egli 1993] Egli, M.A.; Gegenbach, B.G.; Gronwald, J.W.; Somers, D.A.; Wyse, D.L. Characterization of maize acetyl-coenzyme A carboxylase (1993), Plant Physiol., 101, 499-506.
[Bettey 1992] Bettey, M.; Ireland, R.J.; Smith, A.M. Purification and characterization of acetyl CoA carboxylase from developing pea embryos (1992), J. Plant Physiol., 140, 513-520.
[Evenson 1994] Evenson, K.J.; Gronwald, J.W.; Wyse, D.L. Purification and characterization of acetyl-coenzyme A carboxylase from diclofop-resistant and -susceptible Lolium multiflorum (1994), Plant Physiol., 105, 671-680.
[Thampy 1989] Thampy, K.G. Formation of malonyl coenzyme A in rat heart. Identification and purification of an isozyme of A carboxylase from rat heart (1989), J. Biol. Chem., 264, 17631-17634.
[Roessler 1990] Roessler, P.G. Purification and characterization of acetyl-CoA carboxylase from diatom Cyclotella cryptica (1990), Plant Physiol., 92, 73-78.
[Watanabe 1988] Watanabe, F.; Nakano, Y.; Kitaoka, S. Subcellular location and some properties of propionyl-coenzyme A carboxylase in Euglena gracilis Z. (1988), Comp. Biochem. Physiol. B, 89, 565-568.
[Trumble 1995] Trumble, G.E.; Smith, M.A.; Winder, W.W. Purification and characterization of rat skeletal muscle acetyl-CoA carboxylase (1995), Eur. J. Biochem., 231, 192-198.
[Dehaye 1994] Dehaye, L.; Alban, C.; Job, C.; Douce, R.; Job, D. Kinetics of the two forms of acetyl-CoA carboxylase from Pisum sativum. Correlation of the substrate specificity of the enzymes and sensitivity towards aryloxyphenoxypropionate herbicides (1994), Eur. J. Biochem., 225, 1113-1123.
[Bailey 1995] Bailey, A.; Keon, J.; Owen, J.; Hargreaves, J. The ACC1 gene, encoding acetyl-CoA carboxylase, is essential for growth in Ustilago maydis (1995), Mol. Gen. Genet., 249, 191-201.
[Roesler 1994] Roesler, K.R.; Shorrosh, B.S.; Ohlrogge, J.B. Structure and expression of an Arabidopsis acetyl-coenzyme A carboxylase gene (1994), Plant Physiol., 105, 611-617.
[Al-Feel 1992] Al-Feel, W.; Chirala, S.S.; Wakil, S.J. Cloning of the yeast FAS3 gene and primary structure of yeast acetyl-CoA carboxylase (1992), Proc. Natl. Acad. Sci. USA, 89, 4538-4538.
[Abu-Elheiga 1997] Abu-Elheiga, L.; Almarza-Ortega, D.B.; Baldini, A.; Wakil, S.J. Human acetyl-CoA carboxylase 2. Molecular cloning, characterization, chromosomal mapping, and evidence for two isoforms (1997), J. Biol. Chem., 272, 10669-10677.
[Herbert 1994] Herbert, D.; Alban, C.; Cole, D.J.; Pallett, K.E.; Harwood, J.L. Characteristics of two forms of acetyl-CoA carboxylase from maize leaves (1994), Biochem. Soc. Trans., 22, 261S.
[Kozaki 1999] Kozaki, A.; Sasaki, Y. Light-dependent changes in redox status of the plastidic acetyl-CoA carboxylase and its regulatory component (1999), Biochem. J., 339, 541-546.
[Price 2003] Price, L.J.; Herbert, D.; Moss, S.R.; Cole, D.J.; Harwood, J.L. Graminicide insensitivity correlates with herbicide-binding co-operativity on acetyl-CoA carboxylase isoforms (2003), Biochem. J., 375, 415-423.
[Travers 2003] Travers, M.T.; Vallance, A.J.; Clegg, R.A.; Thomson, R.; Price, N.T.; Barber, M.C. Characterisation of an N-terminal variant of acetyl-CoA carboxylase-alpha: expression in human tissues and evolutionary aspects (2003), Biochim. Biophys. Acta, 1634, 97-106.
[Hugler 2003] Hugler, M.; Krieger, R.S.; Jahn, M.; Fuchs, G. Characterization of acetyl-CoA/propionyl-CoA carboxylase in Metallosphaera sedula. Carboxylating enzyme in the 3-hydroxypropionate cycle for autotrophic carbon fixation (2003), Eur. J. Biochem., 270, 736-744.
[Kimura 2000] Kimura, Y.; Miyake, R.; Tokumasu, Y.; Sato, M. Molecular cloning and characterization of two genes for the biotin carboxylase and carboxyltransferase subunits of acetyl coenzyme A carboxylase in Myxococcus xanthus (2000), J. Bacteriol., 182, 5462-5469.
[Thampy 2000] Thampy, G.K.; Haas, M.J.; Mooradian, A.D. Troglitazone stimulates acetyl-CoA carboxylase activity through a post-translational mechanism (2000), Life Sci., 68, 699-708.
[Plank 2001] Plank, D.W.; Gengenbach, B.G.; Gronwald, J.W. Effect of iron on activity of soybean multi-subunit acetyl-coenzyme A carboxylase (2001), Physiol. Plant., 112, 183-194.
[Reverdatto 1999] Reverdatto, S.; Beilinson, V.; Nielsen, N.C. A multisubunit acetyl coenzyme A carboxylase from soybean (1999), Plant Physiol., 119, 961-978.
[Focke 2003] Focke, M.; Gieringer, E.; Schwan, S.; Jaensch, L.; Binder, S.; Braun, H.P. Fatty acid biosynthesis in mitochondria of grasses: Malonyl-coenzyme A is generated by a mitochondrial-localized acetyl-coenzyme A carboxylase (2003), Plant Physiol., 133, 875-884.
[Zuther 1999] Zuther, E.; Johnson, J.J.; Haselkorn, R.; McLeod, R.; Gornicki, P. Growth of Toxoplasma gondii is inhibited by aryloxyphenoxypropionate herbicides targeting acetyl-CoA carboxylase (1999), Proc. Natl. Acad. Sci. USA, 96, 13387-13392.
[Zhang 2003] Zhang, H.; Yang, Z.; Shen, Y.; Tong, L. Crystal structure of the carboxyltransferase domain of acetyl-coenzyme A carboxylase (2003), Science, 299, 2064-2067.
[Baez-Saldana 2004] Baez-Saldana, A.; Zendejas-Ruiz, I.; Revilla-Monsalve, C.; Islas-Andrade, S.; Cardenas, A.; Rojas-Ochoa, A.; Vilches, A.; Fernandez-Mejia, C. Effects of biotin on pyruvate carboxylase, acetyl-CoA carboxylase, propionyl-CoA carboxylase, and markers for glucose and lipid homeostasis in type 2 diabetic patients and nondiabetic subjects (2004), Am. J. Clin. Nutr., 79, 238-243.
[Weatherly 2004] Weatherly, S.C.; Volrath, S.L.; Elich, T.D. Expression and characterization of recombinant fungal acetyl-CoA carboxylase and isolation of a soraphen-binding domain (2004), Biochem. J., 380, 105-110.
[Diacovich 2004] Diacovich, L.; Mitchell, D.L.; Pham, H.; Gago, G.; Melgar, M.M.; Khosla, C.; Gramajo, H.; Tsai, S.C. Crystal structure of the beta-subunit of acyl-CoA carboxylase: structure-based engineering of substrate specificity (2004), Biochemistry, 43, 14027-14036.
[Dunn 2004] Dunn, M.F.; Araiza, G.; Mora, J. Biochemical characterization of a Rhizobium etli monovalent cation-stimulated acyl-coenzyme A carboxylase with a high substrate specificity constant for propionyl-coenzyme A (2004), Microbiology, 150, 399-406.
[Shen 2004] Shen, Y.; Volrath, S.L.; Weatherly, S.C.; Elich, T.D.; Tong, L. A mechanism for the potent inhibition of eukaryotic acetyl-coenzyme A carboxylase by soraphen A, a macrocyclic polyketide natural product (2004), Mol. Cell, 16, 881-891.
[Barber 2005] Barber, M.C.; Price, N.T.; Travers, M.T. Structure and regulation of acetyl-CoA carboxylase genes of metazoa (2005), Biochim. Biophys. Acta, 1733, 1-28.
[Sasaki 2004] Sasaki, Y.; Nagano, Y. Plant acetyl-CoA carboxylase: structure, biosynthesis, regulation, and gene manipulation for plant breeding (2004), Biosci. Biotechnol. Biochem., 68, 1175-1184.
[Tong 2005] Tong, L. Acetyl-coenzyme A carboxylase: crucial metabolic enzyme and attractive target for drug discovery (2005), Cell. Mol. Life Sci., 62, 1784-1803.
[Shukla 2004] Shukla, A.; Nycholat, C.; Subramanian, M.V.; Anderson, R.J.; Devine, M.D. Use of resistant ACCase mutants to screen for novel inhibitors against resistant and susceptible forms of ACCase from grass weeds (2004), J. Agric. Food Chem., 52, 5144-5150.
[Hoja 2004] Hoja, U.; Marthol, S.; Hofmann, J.; Stegner, S.; Schulz, R.; Meier, S.; Greiner, E.; Schweizer, E. HFA1 encoding an organelle-specific acetyl-CoA carboxylase controls mitochondrial fatty acid synthesis in Saccharomyces cerevisiae (2004), J. Biol. Chem., 279, 21779-21786.
[James 2004] James, E.S.; Cronan, J.E. Expression of two Escherichia coli acetyl-CoA carboxylase subunits is autoregulated (2004), J. Biol. Chem., 279, 2520-2527.
[Freiberg 2004] Freiberg, C.; Brunner, N.A.; Schiffer, G.; Lampe, T.; Pohlmann, J.; Brands, M.; Raabe, M.; Habich, D.; Ziegelbauer, K. Identification and characterization of the first class of potent bacterial acetyl-CoA carboxylase inhibitors with antibacterial activity (2004), J. Biol. Chem., 279, 26066-26073.
[Klaus 2004] Klaus, D.; Ohlrogge, J.B.; Neuhaus, H.E.; Dormann, P. Increased fatty acid production in potato by engineering of acetyl-CoA carboxylase (2004), Planta, 219, 389-396.
[Zhang 2004a] Zhang, H.; Tweel, B.; Tong, L. Molecular basis for the inhibition of the carboxyltransferase domain of acetyl-coenzyme-A carboxylase by haloxyfop and diclofop (2004), Proc. Natl. Acad. Sci. USA, 101, 5910-5915.
[Zhang 2004b] Zhang, H.; Tweel, B.; Li, J.; Tong, L. Crystal structure of the carboxyltransferase domain of acetyl-coenzyme A carboxylase in complex with CP-640186 (2004), Structure, 12, 1683-1691.
[Brownsey 2006] Brownsey, R.W.; Boone, A.N.; Elliott, J.E.; Kulpa, J.E.; Lee, W.M. Regulation of acetyl-CoA carboxylase (2006), Biochem. Soc. Trans., 34, 223-227.
[Tong 2006] Tong, L.; Harwood, H.J. Acetyl-coenzyme A carboxylases: versatile targets for drug discovery (2006), J. Cell. Biochem., 99, 1476-1488.
[Cheng 2007] Cheng, D.; Chu, C.H.; Chen, L.; Feder, J.N.; Mintier, G.A.; Wu, Y.; Cook, J.W.; Harpel, M.R.; Locke, G.A.; An, Y.; Tamura, J.K. Expression, purification, and characterization of human and rat acetyl coenzyme A carboxylase (ACC) isozymes (2007), Protein Expr. Purif., 51, 11-21.
[Kim 2007] Kim, K.W.; Yamane, H.; Zondlo, J.; Busby, J.; Wang, M. Expression, purification, and characterization of human acetyl-CoA carboxylase 2 (2007), Protein Expr. Purif., 53, 16-23.
[Kaushik 2009] Kaushik, V.K.; Kavana, M.; Volz, J.M.; Weldon, S.C.; Hanrahan, S.; Xu, J.; Caplan, S.L.; Hubbard, B.K. Characterization of recombinant human acetyl-CoA carboxylase-2 steady-state kinetics (2009), Biochim. Biophys. Acta, 1794, 961-967.
[Chen 2009] Chen, C.H.; Chang, M.Y.; Lin, Y.S.; Lin, D.G.; Chen, S.W.; Chao, P.M. A herbal extract with acetyl-coenzyme A carboxylase inhibitory activity and its potential for treating metabolic syndrome (2009), Metab. Clin. Exp., 58, 1297-1305.
[Xiang 2009] Xiang, S.; Callaghan, M.M.; Watson, K.G.; Tong, L. A different mechanism for the inhibition of the carboxyltransferase domain of acetyl-coenzyme A carboxylase by tepraloxydim (2009), Proc. Natl. Acad. Sci. USA, 106, 20723-20727.
[Spencer 2011] Spencer, C.M.; Schafer, X.L.; Moorman, N.J.; Munger, J. Human cytomegalovirus induces the activity and expression of acetyl-coenzyme A carboxylase, a fatty acid biosynthetic enzyme whose inhibition attenuates viral replication (2011), J. Virol., 85, 5814-5824.
[Chuakrut 2003a] Chuakrut, S.; Arai, H.; Ishii, M.; Igarashi, Y. Characterization of a bifunctional archaeal acyl coenzyme A carboxylase (2003), J. Bacteriol., 185, 938-947.
[Rajamohan 2011] Rajamohan, F.; Marr, E.; Reyes, A.R.; Landro, J.A.; Anderson, M.D.; Corbett, J.W.; Dirico, K.J.; Harwood, J.H.; Tu, M.; Vajdos, F.F. Structure-guided inhibitor design for human acetyl-coenzyme A carboxylase by interspecies active site conversion (2011), J. Biol. Chem., 286, 41510-41519.
[Galdieri 2012] Galdieri, L.; Vancura, A. Acetyl-CoA carboxylase regulates global histone acetylation (2012), J. Biol. Chem., 287, 23865-23876.
[Broussard 2013] Broussard, T.C.; Kobe, M.J.; Pakhomova, S.; Neau, D.B.; Price, A.E.; Champion, T.S.; Waldrop, G.L. The three-dimensional structure of the biotin carboxylase-biotin carboxyl carrier protein complex of E. coli acetyl-CoA carboxylase (2013), Structure, 21, 650-657.
[Chuakrut 2003b] Chuakrut, S.; Arai, H.; Ishii, M.; Igarashi, Y. Characterization of a bifunctional archaeal acyl coenzyme A carboxylase (2003), J. Bacteriol., 185, 938-947 .
[Hunkeler 2016] Hunkeler, M.; Stuttfeld, E.; Hagmann, A.; Imseng, S.; Maier, T. The dynamic organization of fungal acetyl-CoA carboxylase (2016), Nat. Commun., 7, 11196 .
[Wei 2015] Wei, J.; Tong, L. Crystal structure of the 500-kDa yeast acetyl-CoA carboxylase holoenzyme dimer (2015), Nature, 526, 723-727 .